LPS O-antigen biosynthesis in Pseudomonas aeruginosa (strain ATCC 15692 / DSM 22644 / CIP 104116 / JCM 14847 / LMG 12228 / 1C / PRS 101 / PAO1)

Class: Bacterial outer membrane biogenesis

Member: UDP-N-acetyl-D-glucosamine 6-dehydrogenase, gene wbpA (PA3159), UniProt G3XD94, EC 1.1.1.136
  UDP-N-acetyl-alpha-D-glucosamine + 2 NAD(+) + H2O = UDP-2-acetamido-2-deoxy-alpha-D-glucuronate + 2 NADH + 3 H(+) [RHEA:13325] PMID:15226302
  Cofactors: K(+), NH4(+)
  Location: Membrane; Single-pass membrane protein
  Evidence for the pathway: experimental (PMID:10930727, PMID:15226302, PMID:18621892, PMID:8939432)
Member: UDP-N-acetyl-2-amino-2-deoxy-D-glucuronate oxidase, gene wbpB (PA3158), UniProt G3XD23, EC 1.1.1.335
  UDP-2-acetamido-2-deoxy-alpha-D-glucuronate + NAD(+) = UDP-2-acetamido-2-deoxy-alpha-D-ribo-hex-3-uluronate + NADH + H(+) [RHEA:33579] PMID:19282284, PMID:19348502
  2-hydroxyglutarate + NAD(+) = 2-oxoglutarate + NADH + H(+) [RHEA:13449]
  Function: Plays a role in the biosynthesis of B-band O antigen for serotype O5. Catalyzes the NAD-dependent oxidation of UDP-N-acetylglucosaminuronic acid (UDP-D-GlcNAcA) to UDP-2-acetamido-2-deoxy-3-oxo-D-glucuronic acid (UDP-3-oxo-D-GlcNAcA). Cannot use UDP-GlcNAc or UDP-GalNAc as the nucleotide sugar substrate, and can use only poorly UDP-D-glucuronic acid (UDP-GlcA). Undergoes an NAD(+) recycling mechanism using 2-oxoglutarate as an oxidant.
  Evidence for the pathway: experimental (PMID:18621892, PMID:19282284, PMID:19348502, PMID:8939432)
Member: UDP-2-acetamido-3-amino-2,3-dideoxy-D-glucuronate N-acetyltransferase, gene wbpD (PA3156), UniProt G3XD01, EC 2.3.1.201
  UDP-2-acetamido-3-amino-2,3-dideoxy-alpha-D-glucuronate + acetyl-CoA = UDP-2,3-diacetamido-2,3-dideoxy-alpha-D-glucuronate + CoA + H(+) [RHEA:33587] PMID:19282284, PMID:19348502
  Function: Plays a role in the biosynthesis of B-band O antigen for serotype O5. Catalyzes the transfer of an acetyl group to the C-3 amino position of UDP-2-acetamido-3-amino-2,3-dideoxy-alpha-D-glucuronate (UDP-D-GlcNAc3NA).
  Evidence for the pathway: experimental (PMID:16102001, PMID:19282284, PMID:19348502, PMID:8939432)
Member: UDP-2-acetamido-2-deoxy-3-oxo-D-glucuronate aminotransferase, gene wbpE (PA3155), UniProt Q9HZ76, EC 2.6.1.98
  UDP-2-acetamido-2-deoxy-alpha-D-ribo-hex-3-uluronate + L-glutamate = UDP-2-acetamido-3-amino-2,3-dideoxy-alpha-D-glucuronate + 2-oxoglutarate [RHEA:33583] PMID:19282284, PMID:19348502
  Cofactors: pyridoxal 5'-phosphate
  Evidence for the pathway: experimental (PMID:18621892, PMID:19282284, PMID:19348502, PMID:8939432)
Member: UDP-2,3-diacetamido-2,3-dideoxy-D-glucuronate 2-epimerase, gene wbpI (PA3148), UniProt G3XD61, EC 5.1.3.23
  UDP-2,3-diacetamido-2,3-dideoxy-alpha-D-glucuronate = UDP-2,3-diacetamido-2,3-dideoxy-alpha-D-mannuronate [RHEA:24764] PMID:17346239
  Evidence for the pathway: experimental (PMID:10930727, PMID:17346239, PMID:8939432)
Member: O-antigen polymerase, gene wzy (PA3154), UniProt G3XCW3, EC 2.4.99.27
  n lipid-linked O-antigen repeat units = a lipid-linked O antigen + (n-1) polyisoprenyl diphosphate. PMID:21498511, PMID:24309320
  Location: Cell inner membrane; Multi-pass membrane protein
  Evidence for the pathway: experimental (PMID:21498511, PMID:24309320, PMID:7565115, PMID:8939432)
